USP25-mediated stabilization of KEAP1 leading to NRF2 degradation (Human)
GO-CAM causal activity model. Organism: Homo sapiens.
Gene products: KEAP1, NFE2L2, RBX1, USP25

Activities in causal order:
1. deubiquitinase activity, enabled by USP25 [direct assay: PMID 37339955]
   occurs in: cytoplasm [PMID 19440361]
   part of: negative regulation of response to oxidative stress [PMID 37339955]
   directly positively regulates (+) step 2 (KEAP1 ubiquitin-like ligase-substrate adaptor activity) [direct assay: PMID 37339955]

2. ubiquitin-like ligase-substrate adaptor activity, enabled by KEAP1 [direct assay: PMID 15572695]
   input: NFE2L2 [PMID 37339955]
   occurs in: cytoplasm [PMID 15601839]
   part of: negative regulation of response to oxidative stress [PMID 15601839]
   provides input for step 3 (RBX1 ubiquitin protein ligase activity) [direct assay: PMID 15572695]

3. ubiquitin protein ligase activity, enabled by RBX1 [direct assay: PMID 11027288]
   input: NFE2L2 [PMID 29658272]
   occurs in: cytoplasm [PMID 34065512]
   part of: protein K48-linked ubiquitination (part of negative regulation of response to oxidative stress) [PMID 29658272]
   directly negatively regulates (-) step 4 (NFE2L2 DNA-binding transcription factor activity) [direct assay: PMID 11027288]

4. DNA-binding transcription factor activity, enabled by NFE2L2 [direct assay: PMID 20452972]
   occurs in: nucleus [PMID 15601839]
   part of: cellular response to oxidative stress [GO_REF:0000024]